Organism: Homo sapiens
Category: Metabolite Pathway / Metabolic

## Description
Phosphatidylcholines (PC) are a class of phospholipids that incorporate a phosphocholine headgroup into a diacylglycerol backbone. They are the most abundant phospholipid in eukaryotic cell membranes and has both structural and signalling roles. In eukaryotes, there exist two phosphatidylcholine biosynthesis pathways: the Kennedy pathway and the methylation pathway. The Kennedy pathway begins with the direct phosphorylation of free choline into phosphocholine followed by conversion into CDP-choline and subsequently phosphatidylcholine. It is the major synthesis route in animals. The methylation pathway involves the 3 successive methylations of phosphatidylethanolamine to form phosphatidylcholine. The first reaction of the Kennedy pathway involves the cytosol-localized enzyme choline/ethanolamine kinase catalyzing the conversion of choline into phosphocholine. Second, choline-phosphate cytidylyltransferase, localized to the endoplasmic reticulum membrane, catalyzes the conversion of phosphocholine to CDP-choline. Last, choline/ethanolaminephosphotransferase catalyzes phosphatidylcholine biosynthesis from CDP-choline. It requires either magnesium or manganese ions as cofactors. A parallel Kennedy pathway forms phosphatidylethanolamine from ethanolamine - the only difference being a different enzyme, ethanolamine-phosphate cytidylyltransferase, catalyzing the second step. Phosphatidylethanolamine is also synthesized from phosphatidylserine in the mitochondrial membrane by phosphatidylserine decarboxylase. Phosphatidylethanolamine funnels into the methylation pathway in which phosphatidylethanolamine N-methyltransferase (PEMT) then catalyzes three sequential N-methylation steps to convert phosphatidylethanolamine to phosphatidylcholine. PEMT uses S-adenosyl-L-methionine as a methyl donor.

## Proteins
Phosphatidylethanolamine N-methyltransferase (PEMT, Q9UBM1); Phosphatidylserine decarboxylase proenzyme (PISD, Q9UG56); Ethanolamine-phosphate cytidylyltransferase (PCYT2, Q99447); Choline/ethanolaminephosphotransferase 1 (CEPT1, Q9Y6K0); Choline kinase alpha (CHKA, P35790); Choline-phosphate cytidylyltransferase A (PCYT1A, P49585)

## Metabolites
Adenosine diphosphate; Adenosine triphosphate; CDP-Choline; CDP-Ethanolamine; Carbon dioxide; Choline; Cytidine monophosphate; Cytidine triphosphate; DG(13D5/9D5/0:0); Ethanolamine; Hydrogen Ion; O-Phosphoethanolamine; PC(13D5/9D5); PE(13D5/9D5); PE-NMe(13D5/9D5); PE-NMe2(13D5/9D5); PS(13D5/9D5); Phosphorylcholine; Pyrophosphate; S-Adenosylhomocysteine; S-Adenosylmethionine

## Reactions and transport
1. Ethanolamine + Adenosine triphosphate => Adenosine diphosphate + Hydrogen Ion + O-Phosphoethanolamine; enzyme: Choline kinase alpha (CHKA); EC 2.7.1.82
2. Cytidine triphosphate + O-Phosphoethanolamine => CDP-Ethanolamine + Pyrophosphate; enzyme: Ethanolamine-phosphate cytidylyltransferase (PCYT2); EC 2.7.7.14
3. DG(13D5/9D5/0:0) + CDP-Ethanolamine => Cytidine monophosphate + PE(13D5/9D5); enzyme: Choline/ethanolaminephosphotransferase 1 (CEPT1)
4. PE(13D5/9D5) + S-Adenosylmethionine => S-Adenosylhomocysteine + PE-NMe(13D5/9D5); enzyme: Phosphatidylethanolamine N-methyltransferase (PEMT)
5. PE-NMe(13D5/9D5) + S-Adenosylmethionine => S-Adenosylhomocysteine + PE-NMe2(13D5/9D5); enzyme: Phosphatidylethanolamine N-methyltransferase (PEMT); EC 2.1.1.71
6. PE-NMe2(13D5/9D5) + S-Adenosylmethionine => PC(13D5/9D5) + S-Adenosylhomocysteine; enzyme: Phosphatidylethanolamine N-methyltransferase (PEMT); EC 2.1.1.71
7. Choline + Adenosine triphosphate => Adenosine diphosphate + Phosphorylcholine; enzyme: Choline kinase alpha (CHKA)
8. Cytidine triphosphate + Phosphorylcholine => CDP-Choline + Pyrophosphate; enzyme: Choline-phosphate cytidylyltransferase A (PCYT1A); EC 2.7.7.15
9. DG(13D5/9D5/0:0) + CDP-Choline => Cytidine monophosphate + PC(13D5/9D5) + Hydrogen Ion; enzyme: Choline/ethanolaminephosphotransferase 1 (CEPT1)
10. PS(13D5/9D5) => PE(13D5/9D5) + Carbon dioxide; enzyme: Phosphatidylserine decarboxylase proenzyme (PISD)

## References
PMID 19915674, PMID 22791820, PMID 10893425, PMID 24387990, PMID 24387991, PMID 7918629, PMID 9083101, PMID 14702039

Pathway: Phosphatidylcholine Biosynthesis PC(13D5/9D5) (SMP0030263, PW031145)